Curated chemical-gene interactions, Comparative Toxicogenomics Database
Organism: Danio rerio

Interactions in context:
- [Melatonin co-treated with the compound] inhibits the reaction [decamethrin results in decreased expression of AANAT2 mRNA] (PMID 31765895)
- the compound inhibits the reaction [decamethrin results in decreased expression of AANAT2 mRNA] (PMID 31765895)
- [Melatonin co-treated with the compound] inhibits the reaction [decamethrin results in decreased expression of GATA4 mRNA] (PMID 31765895)
- the compound inhibits the reaction [decamethrin results in decreased expression of GATA4 mRNA] (PMID 31765895)
- [Melatonin co-treated with the compound] inhibits the reaction [decamethrin results in decreased expression of HCRT mRNA] (PMID 31765895)
- the compound inhibits the reaction [decamethrin results in decreased expression of HCRT mRNA] (PMID 31765895)
- [Melatonin co-treated with the compound] inhibits the reaction [decamethrin results in decreased expression of HCRTR2 mRNA] (PMID 31765895)
- the compound inhibits the reaction [decamethrin results in decreased expression of HCRTR2 mRNA] (PMID 31765895)
- [Melatonin co-treated with the compound] inhibits the reaction [decamethrin results in decreased expression of KDR mRNA] (PMID 31765895)
- the compound inhibits the reaction [decamethrin results in decreased expression of KDR mRNA] (PMID 31765895)
- [Melatonin co-treated with the compound] inhibits the reaction [decamethrin results in decreased expression of MYL7 mRNA] (PMID 31765895)
- the compound inhibits the reaction [decamethrin results in decreased expression of MYL7 mRNA] (PMID 31765895)
- [Melatonin co-treated with the compound] inhibits the reaction [decamethrin results in decreased expression of NKX2.5 mRNA] (PMID 31765895)
- the compound inhibits the reaction [decamethrin results in decreased expression of NKX2.5 mRNA] (PMID 31765895)
- [Melatonin co-treated with the compound] inhibits the reaction [decamethrin results in decreased expression of SHHA mRNA] (PMID 31765895)
- the compound inhibits the reaction [decamethrin results in decreased expression of SHHA mRNA] (PMID 31765895)

Effects on cell and tissue processes:
- [Melatonin co-treated with the compound] inhibits the reaction [decamethrin affects circulatory system development], in Embryo, Nonmammalian, Cardiovascular System (PMID 31765895)
- the compound inhibits the reaction [decamethrin affects circulatory system development], in Embryo, Nonmammalian, Cardiovascular System (PMID 31765895)
- [Melatonin co-treated with the compound] inhibits the reaction [decamethrin affects heart development], in Embryo, Nonmammalian, Heart (PMID 31765895)

Compound: tanshinone II A sodium sulfonate (MeSH C024894)
